Pathway figure: Dysregulated polyamine pathway in cancers
Paper: Role of Antizyme Inhibitor Proteins in Cancers and Beyond. Vennela Tulluri, et al. Onco Targets Ther. 2021;14:667-682. PMC7846877, F1
Possible Homo sapiens genes, matched automatically to the figure's text: MYC, ZNF423

Caption: Dysregulated polyamine pathway in cancers. The red arrows indicate established pathways that lead to cancer metastasis and progression. Dotted red arrows indicate the recently discovered role of AZINs (AZIN1 to be specific) in cancer progression. A putative AZIN1-interaction with proteins from other pathways is shown, the dysregulation of which leads to multiple cancers. RNA edited mutant form of AZIN1 can also lead to cancers. The blue arrows indicate the tumor suppressor function of OAZ (OAZ1 to be specific). The black arrows indicate a normal pathway.
